Pathway: malonyl-CoA biosynthesis
Organism: Helicobacter pylori (strain HPAG1)

Class: Lipid metabolism

Sub-pathway: malonyl-CoA from acetyl-CoA
Step 1 of 1: Acetyl-coenzyme A carboxylase carboxyl transferase subunit alpha, gene accA (HPAG1_0535), UniProt Q1CTX0, EC 2.1.3.15
  N(6)-carboxybiotinyl-L-lysyl-[protein] + acetyl-CoA = N(6)-biotinyl-L-lysyl-[protein] + malonyl-CoA [RHEA:54728]
  Location: Cytoplasm
  Evidence for the pathway: by sequence model
